LZTS3 (Homo sapiens): relations recorded in Comparative Toxicogenomics Database

LZTS3 is affected by Aflatoxin B2 alpha [PMID 30157460]; FR900359 [PMID 37730182]; N(alpha)-methyl-L-tryptophan [PMID 31054353]; aflatoxin B1 [PMID 27153756]; aristolochic acid A [PMID 33212167]; arsenite(3-) [PMID 23974009]; atrazine [PMID 22378314]; benzo[a]pyrene [PMID 27901495]; bisphenol A [PMID 30903817]; cisplatin [PMID 27392435]; cyclosporin A [PMID 25562108]; lead(0) [PMID 28903495]; paracetamol [PMID 21420995, 33387578]; sunitinib [PMID 31533062]; valproic acid [PMID 25979313, 28001369].